photorespiration III

Organism: Arabidopsis thaliana
Source: AraCyc PMN 17

Identifier: PWY-8363
Pathway class: Photorespiration
Linked pathways: D-ribulose-1,5-bisphosphate -> Calvin-Benson-Bassham cycle; 3-phospho-D-glycerate -> Calvin-Benson-Bassham cycle; L-serine -> feed back to EC 2.6.1.45
References: PMID 11299007, 15272076, 18957552

Summary:
Supporting evidence for this pathway in Arabidopsis thaliana col: This pathway is on the list of Common Viridiplantae Pathways (CVP) generated for the COMET project, which includes pathways that are thought to be present in all or most Viridiplantae species including algae. All UPP pathways are automatically imported into databases regardless of Pathologic predictions. Summary from MetaCyc: General Background EC 4.1.1.39, commonly referred to as ribulose bisphosphate carboxylase/oxygenase or RubisCO, is a bifunctional enzyme that catalyzes both the carboxylation and oxygenation of D-ribulose-1,5-bisphosphate (RuBP). The carboxylation process is generally known as CO2 fixation (see Calvin-Benson-Bassham cycle) whereas the oxygenation process is known as photorespiration (this pathway). The two substrates (CO2 and O2) are competitive with regard to RubisCO, so that an increase in CO2 concentration inhibits oxygenation and vice versa. An important factor influencing the rate of oxygenation is temperature, as photorespiration is enhanced by high temperature. The reasons for this are twofold: (i) as temperatures increase the solubility of CO2 diminishes more rapidly than that of O2 and (ii) the specificity factor (Ω) of RubisCO (which represents a measure of the relative specificity for CO2) decreases with increasing temperatures between 7°C and 35°C. While the carboxylation reaction results in two molecules of 3-phospho-D-glycerate, which are processed in the Calvin-Benson-Bassham cycle, the oxygenation reaction forms one molecule of 3-phospho-D-glycerate and one molecule of 2-phosphoglycolate (2PG). The latter cannot be used in the Calvin-Benson-Bassham cycle and, instead, is salvaged in the photorespiration pathway. While photorespiration is essential for the viability of all organisms that perform oxygenic photosynthesis, including cyanobacteria and C3 plants, at ambient CO2 conditions [PMID 18957552, 26994478], the photorespiratory cycle results in carbon, nitrogen and energy losses, and, unlike true respiration, does not produce ATP or reducing power. As a matter of fact, despite its name photorespiration does not involve neither light nor respiration. About This Pathway The main features of the photorespiration pathway include: (i) the conversion of 2-phosphoglycolate into glycine; (ii) the processing of two glycines into L-serine, CO2 and ammonia; and (iii) the conversion of L-serine into 3-phospho-D-glycerate, which is directed towards CO2 fixation via the Calvin-Benson-Bassham cycle. The first step of the pathway involves the dephosphorylation of 2-phosphoglycolate, which not only recycles phosphate but also prevents accumulation of this compound, which is a potent inhibitor of EC 5.3.1.1. The next step is the oxidation of glycolate to glyoxylate. This step is catalyzed by different enzymes in plants and some algae (see photorespiration I) and in chlorophytes and cyanobacteria (this pathway and photorespiration II). Glyoxylate is converted into glycine by two different enzymes: EC 2.6.1.45 and EC 2.6.1.4. One of the glycine molecues is converted by EC 1.4.1.27, to CO2, ammonia, and a single carbon that is transferred to tetrahydrofolate, forming 5,10-methylenetetrahydrofolate. The methylene group is then transferred to the second glycine molecule by EC 2.1.2.1, forming L-serine. The serine molecue feeds back into EC 2.6.1.45, closing a cycle. The main carbon molecule produced by this cycle is 3-hydroxypyruvate, which is reduced into D-glycerate by EC 1.1.1.29. The pathway ends with the phosphorylation of glycerate to 3-phospho-D-glycerate, which re-enters the Calvin cycle. The phosphorylation is performed by different enzymes in cyanobacteria vs. other photosynthetic organisms. The outcome of photorespiration in photosynthetic cells is loss of carbon via CO2 release, as well as loss of energy, yet the pathway is essential at atmospheric concentrations of CO2. The biological function of photorespiration is not clear. One possibility is that photorespiration is necessary under conditions of high light intensity and low CO2 concentration to dissipate excess ATP and NADPH from the photosynthesis light reactions, and prevent damage to the photosynthetic apparatus [PMID 11299007]. Another explanation is that the pathway is necessary for the assimilation of nitrate [PMID 15272076]. The only difference between this pathway variant, which exists in chlorophytes such as Chlamydomonas reinhardtii, and the pathway variant in plants is that in plants and some algae glycolate is exported to the cytoplasm, where it is oxidized in the peroxisomes to glyoxylate by EC 1.1.3.15. In chlorophytes (and cyanobacteria) glycolate is oxidized to glyoxylate by EC 1.1.99.14 [PMID 18957552].

Steps:
1. D-ribulose-1,5-bisphosphate + dioxygen => 2-phosphoglycolate + 3-phospho-D-glycerate + 2 H+ (EC 1.13.11; RXN-961)
   enzyme: ribulose bisphosphate oxygenase, encoded by ATCG00490.1. Note: The RUBISCO large subunit is chloroplast encoded.
   enzyme: ribulose bisphosphate oxygenase, encoded by rbcS3B (AT5G38410), rbcS1A (AT1G67090). Note: The RUBISCO small subunit is nuclear encoded by a small gene family. Four genes (rbcS1A, rbcS1B, rbcS2B, rbcS3B) have been described in this gene family and each is differentially regulated by light.
2. H2O + 2-phosphoglycolate => glycolate + phosphate (EC 3.1.3.18; GPH-RXN)
   enzyme: phosphoglycolate phosphatase, gene not recorded; located in chloroplast. Note: A mutant of the phosphoglycolate phosphatase gene has been reported in Arabidopsis.
   enzyme: phosphoglycolate phosphatase, encoded by AT5G36790, AT5G36700, AT5G47760
3. an electron-transfer quinone + glycolate [in] => an electron-transfer quinol + glyoxylate [in] (EC 1.1.99.14; RXN0-7229)
   enzyme: D-lactate dehydrogenase [cytochrome], mitochondrial, encoded by GDH (AT5G06580); located in plastid
4. glyoxylate + L-serine <=> 3-hydroxypyruvate + glycine (EC 2.6.1.45; SERINE--GLYOXYLATE-AMINOTRANSFERASE-RXN)
   enzyme: Serine--glyoxylate aminotransferase, encoded by AGT1 (AT2G13360.1). Note: In Arabidopsis, the donor for aminotransfer can either be a serine or a glutamate [PMID 11154287]. Serine:glyoxylate aminotransferase encoded by AGT1 is a homodimer. The purified recombinant protein has the highest activity with the serine:glyoxylate transamination. It also catalyzed alanine:glyoxylate transamination and serine:pyruvate transamination with much lower specific activity.
5. H+ + 3-hydroxypyruvate + NADH <=> D-glycerate + NAD+ (EC 1.1.1.29; GLYCERATE-DEHYDROGENASE-RXN)
   enzyme: hydroxypyruvate reductase, encoded by AT1G68010; located in peroxisome, chloroplast
6. D-glycerate + ATP => H+ + 3-phospho-D-glycerate + ADP (EC 2.7.1.31; GLY3KIN-RXN)
   enzyme: D-glycerate 3-kinase, encoded by AT1G80380; evidence: PMID 15980259. Note: D-glycerate 3-kinase catalyzes the last reaction of the photorespiratory C2 cycle and is one of the core enzymes of plant carbon assimilation. This enzyme converts glycerate into 3-phosphoglycerate (3PGA). The Arabidopsis thaliana protein GLYK was purified from Arabidopsis leaves using a combination of hydrophobic interaction, ion exchange and affinity chromatography [PMID 15980259]. The resulting purified enzyme was shown to have a specific activity of 54 μmol.min^-1.mg^-1 protein. Digestion of the purified enzyme was used to determine the sequence of protein fragments and allowed for the isolation of the Arabidopsis gene (GLYK) encoding the enzyme. The function of the protein encoded by the GLYK gene was confirmed by heterologously expressing it into and purifying from E. coli. The protein thereby obtained was shown to have a specific activity of 28 μmol.min^-1.mg^-1 protein [PMID 15980259].
   enzyme: glycerate kinase, encoded by AT1G80380; evidence: PMID 15980259. Note: D-glycerate 3-kinase catalyzes the last reaction of the photorespiratory C2 cycle and is one of the core enzymes of plant carbon assimilation. This enzyme converts glycerate into 3-phosphoglycerate (3PGA). The Arabidopsis thaliana protein GLYK was purified from Arabidopsis leaves using a combination of hydrophobic interaction, ion exchange and affinity chromatography [PMID 15980259]. The resulting purified enzyme was shown to have a specific activity of 54 μmol.min^-1.mg^-1 protein. Digestion of the purified enzyme was used to determine the sequence of protein fragments and allowed for the isolation of the Arabidopsis gene (GLYK) encoding the enzyme. The function of the protein encoded by the GLYK gene was confirmed by heterologously expressing it into and purifying from E. coli. The protein thereby obtained was shown to have a specific activity of 28 μmol.min^-1.mg^-1 protein [PMID 15980259].
7. L-glutamate + glyoxylate <=> 2-oxoglutarate + glycine (EC 2.6.1.4; GLYCINE-AMINOTRANSFERASE-RXN)
   enzyme: glycine transaminase, encoded by AOAT1 (AT1G23310); located in peroxisome; evidence: PMID 12631323, 12529529. Note: AOAT1 (GGAT1) is peroxisomal located. Knock-out plants have reduced activity of AOAT, GPAT (glutamate:pyruvate aminotransferase), AGAT (alanine:glyoxylate aminotransferase) and GGAT (glutamate:glyoxylate aminotransferase). The GGAT and AGAT activities were reduced most drastically. These indicate AOAT1 is primarily involved in photorespiration[PMID 12631323]. Similary, AOAT2 (GGAT2), which is predicted to be located in the peroxisome, is likely involved in photorespiration. In vitro assay of the recombinant proteins indicated that GGAT1 and GGAT2 have four aminotransferase activities, namely GGAT, AGAT, GPAT and AOAT. The two recombinant proteins exhibited very similar Km values towards amino acid substrates glutamate and alanine, as well as the oxoacid substrates glyoxylate, pyruvate and 2-oxoglutarate[PMID 12529529].
   enzyme: glyoxylate aminotransferase, encoded by AGT1 (AT2G13360.1). Note: In Arabidopsis, the donor for aminotransfer can either be a serine or a glutamate [PMID 11154287]. Serine:glyoxylate aminotransferase encoded by AGT1 is a homodimer. The purified recombinant protein has the highest activity with the serine:glyoxylate transamination. It also catalyzed alanine:glyoxylate transamination and serine:pyruvate transamination with much lower specific activity.
   enzyme: glycine transaminase, encoded by AOAT2 (AT1G70580); located in peroxisome; evidence: PMID 12529529. Note: In vitro assay of the recombinant proteins indicated that GGAT1 and GGAT2 have four aminotransferase activities, namely GGAT, AGAT, GPAT and AOAT. The two recombinant proteins exhibited very similar Km values towards amino acid substrates glutamate and alanine, as well as the oxoacid substrates glyoxylate, pyruvate and 2-oxoglutarate[PMID 12529529]. AOAT2 (GGAT2), which is predicted to be located in the peroxisome, is likely involved in photorespiration.
   follows step 3
8. glycine + a 5,10-methylenetetrahydrofolate + H2O <=> L-serine + a tetrahydrofolate (EC 2.1.2.1; GLYOHMETRANS-RXN)
   enzyme: serine hydroxymethyltransferase, encoded by AT4G37930; evidence: PMID 16661733, 15659103, 2201683, 1536856, 8480361, 15888445. Note: A mutant of the serine hydroxymethyltransferase (originally called stm [PMID 16661733] and later renamed shmt1 [PMID 15659103] and shm1 [PMID 10806255]) has been reported in Arabidopsis [PMID 16661733] and later mapped to AT4G37930. Several potential homologs of this enzyme are reported for Arabidopsis (see Gene-Reaction schematic below). Serine hydroxymethyltransferase (SHMT) catalyzes the reversible conversion of 5,10-methylene-tetrahydrofolate and glycine to form serine and tetrahydrofolate. It was demonstrated that this enzyme possesses a second catalytic activity converting 5,10-methenyl-tetrahydrofolate to 5-formyl-tetrahydrofolate in the presence of glycine as shown for isolated SHMT from rabbit liver and E. coli [PMID 2201683] [PMID 1536856]. The SHMT prefers polyglutamylated substrates (Km = 40 uM) to monoglutamylated substrates (140 uM). This enzyme is thought to be the main catalyst for 5-formyl-tetrahydrofolate (5-CHO-THF) formation in plants as well but a spontaneous hydrolysis of 5,10-methenyl-tetrahydrofolate to 5-CHO-THF may also occur [PMID 11087421, 15888445]. The role of 5-CHO-THF in the C1-metabolism still remains to be solved. 5-CHO-THF is the most stable natural folate and the only one that does not serve as a cofactor in one-carbon metabolism. Instead, 5-CHO-THF is a potent inhibitor of SHMT and most other folatedependent enzymes in vitro and thought to be regulated by 5-formyltetrahydrofolate cycloligase during photorespiration [PMID 8480361] [PMID 15888445].
   enzyme: glycine hydroxymethyltransferase, encoded by AT4G13930, AT1G22020, AT1G36370, AT5G26780, AT4G13890, AT4G32520
   enzyme: serine hydroxymethyltransferase, gene not recorded; located in mitochondrion; evidence: PMID 2201683, 1536856, 11087421, 8480361, 15888445. Note: A mutant of the serine hydroxymethyltransferase has been reported in Arabidopsis and later mapped to AT4G37930, but several potential homologs of this enzyme are reported for Arabidopsis (see Gene-Reaction schematic below). Serine hydroxymethyltransferase (SHMT) catalyzes the reversible conversion of 5,10-methylene-tetrahydrofolate and glycine to form serine and tetrahydrofolate. It was demonstrated that this enzyme possesses a second catalytic activity converting 5,10-methenyl-tetrahydrofolate to 5-formyl-tetrahydrofolate in the presence of glycine as shown for isolated SHMT from rabbit liver and E. coli [PMID 2201683] [PMID 1536856]. The SHMT prefers polyglutamylated substrates (Km = 40 uM) to monoglutamylated substrates (140 uM). This enzyme is thought to be the main catalyst for 5-formyl-tetrahydrofolate (5-CHO-THF) formation in plants as well but a spontaneous hydrolysis of 5,10-methenyl-tetrahydrofolate to 5-CHO-THF may also occur [PMID 11087421]. The role of 5-CHO-THF in the C1-metabolism still remains to be solved. 5-CHO-THF is the most stable natural folate and the only one that does not serve as a cofactor in one-carbon metabolism. Instead, 5-CHO-THF is a potent inhibitor of SHMT and most other folatedependent enzymes in vitro and thought to be regulated by 5-formyltetrahydrofolate cycloligase during photorespiration [PMID 8480361] [PMID 15888445].
9. glycine + a tetrahydrofolate + NAD+ <=> a 5,10-methylenetetrahydrofolate + ammonium + CO2 + NADH (EC 1.4.1.27; GCVMULTI-RXN)
   enzyme: glycine cleavage system, encoded by AT4G33010, AT1G11860, AT1G32470
   enzyme: glycine decarboxylase, encoded by AT2G35120.1
   follows step 7

Genes (23): rbcL, RBCS3B, RBCS1A, AT5G36790, PGLP1, PGLP2, AT5G06580, AGT, HPR, AT1G80380, GGT1, AOAT2, SHM1, SHM4, SHM6, SHM7, SHM2, EDA36, SHM3, GLDP1, AT2G35120, AT1G11860, AT1G32470
